Slf1 (MGI:MGI:2145448)
Organism: Mus musculus
Type: Gene Ontology causal activity model

Annotated activities:
- Slf1 has protein binding [physical interaction: PMID 15632077]
Other statements:
- Slf1 (located in centrosome) [direct assay: PMID 15632077]
- Slf1 (located in nucleus) [direct assay: PMID 15632077]